MNXR195186: laccase

Reaction: Acid Black 194 + O2 = Acceptor + 2 H2O
Not balanced or not checked.
Compounds:
- Acid Black 194 (MNXM1137485; sabiorkM:32161)
- O2 (MNXM735438; chebi:15379), O2, charge 0, SMILES O=O
- Acceptor (MNXM8975; keggC:C00028)
- H2O (WATER; mnx:WATER), H2O, charge 0, SMILES [H]O[H]
EC numbers: 1.10.3.2 (laccase)

The same reaction in each source database:
- SABIO-RK 15802: O2 + Acid Black 194 = 2 H2O + Oxidized donor
